Co(I)-[methylamine-specific corrinoid protein] (cpd42096) in ModelSEED biochemistry

Formed in:
- CoM + methyl-Co(III)-[methylamine-specific corrinoid protein] <=> H+ + Methyl CoM + Co(I)-[methylamine-specific corrinoid protein] (rxn49224)
- H2O + ATP + Donor-H2 + 2 Co(II)-[methylamine-specific corrinoid protein] <=> ADP + Phosphate + 3 H+ + Sulfur-Acceptors + 2 Co(I)-[methylamine-specific corrinoid protein] (rxn55954)
Consumed in:
- H+ + Methanamine + Co(I)-[methylamine-specific corrinoid protein] <=> NH3 + methyl-Co(III)-[methylamine-specific corrinoid protein] (rxn49739)